Candidate Homo sapiens genes, from OCR of the figure and alias matching: NFKB1, IKBKB, TP53, TP63, TP73, TNF, IL1A, IL1B, CNTN2

Caption: Potential mechanisms underlying TAX-mediated neuroprotection against PD. TAX conferred dopamine neuroprotection via decreasing the production of ROS and further attenuating apoptosis, suppressing glial cells-mediated neuroinflammation and inhibiting NF-κB signaling pathway activation
Paper: New Perspectives of Taxifolin in Neurodegenerative Diseases. Rong Yang, et al. Curr Neuropharmacol. 2023 Aug 15;21(10). PMC10556370, F2
Pathway figure: Mechanisms underlying TAX-mediated neuroprotection against PD
